CCNH: innate immunity interactions
Curated in InnateDB. Organism: Homo sapiens.

CCNH physically associates with CTBP2 (physical association). coimmunoprecipitation, epithelial cell, embryonic kidney cell line, PMID 21988832
CCNH physically associates with CTBP2 (physical association). pull down, epithelial cell, embryonic kidney cell line, PMID 21988832